3,9-dihydroxy-urolithin (cpd36050) in ModelSEED biochemistry

formula C13H8O4, charge 0, mass 228.204; SMILES O=c1oc2cc(O)ccc2c2cc(O)ccc12; InChIKey WDGSXHQNUPZEHA-UHFFFAOYSA-N

Synonyms: isourolithin A

MetaCyc CPD-20710

Formed in:
- Donor-H2 + 3,8,9-trihydroxy-urolithin <=> H2O + Acceptor + 3,9-dihydroxy-urolithin (rxn45739)
Consumed in:
- Donor-H2 + 3,9-dihydroxy-urolithin <=> H2O + Acceptor + 3-hydroxy-urolithin (rxn41071)
- UDPglucuronate + 3,9-dihydroxy-urolithin => UDP + H+ + isourolithin A 3-O-glucuronide (rxn45358)